Model in which ATE1 R-transferases regulate homeostasis of G-protein signaling in cardiomyocytes through arginylation of RGS4 (and RGS5 and RGS16 as well)
Characterization of Arginylation Branch of N-end Rule Pathway in G-protein-mediated Proliferation and Signaling of Cardiomyocytes. Min Jae Lee, et al. J Biol Chem. 2012 Jul 6;287(28):24043-24052. PMC3390678, F8

Model in which ATE1 R-transferases regulate homeostasis of G-protein signaling in cardiomyocytes through arginylation of RGS4 (and RGS5 and RGS16 as well). In this model, N-terminal Met is cotranslationally cleaved off by Met aminopeptidases (Met Aps), exposing the pro-N-degron Cys-2 at the N terminus. In normally growing embryos, the Cys-2 residue is oxidized into CysO2(H) or CysO3(H) and subsequently arginylated by ATE1 R-transferases, producing the N-degron Arg, which is recognized by N-recognins containing the UBR box. The degradation of RGS4 through the N-end rule pathway leads to the activation of G-protein signaling and thus cell proliferation. However, if the Cys-2 residue is not readily oxidized, for example in ischemia, RGS4 is accumulated and turns down G-protein signaling. This mechanism may represent a sensor of oxygen or its derivative in the cardiovascular system.
